L-leucine biosynthesis in Synechococcus sp. (strain WH7803)

Class: Amino-acid biosynthesis

Sub-pathway: L-leucine from 3-methyl-2-oxobutanoate
Step 1 of 4: 2-isopropylmalate synthase, gene leuA (SynWH7803_1586), UniProt A5GM47, EC 2.3.3.13
  3-methyl-2-oxobutanoate + acetyl-CoA + H2O = (2S)-2-isopropylmalate + CoA + H(+) [RHEA:21524]
  Cofactors: Mn(2+)
  Location: Cytoplasm
  Function: Catalyzes the condensation of the acetyl group of acetyl-CoA with 3-methyl-2-oxobutanoate (2-ketoisovalerate) to form 3-carboxy-3-hydroxy-4-methylpentanoate (2-isopropylmalate).
  Evidence for the pathway: by sequence model
Step 2 of 4: 3-isopropylmalate dehydratase large subunit, gene leuC (SynWH7803_0306), UniProt A5GIG7, EC 4.2.1.33
  (2R,3S)-3-isopropylmalate = (2S)-2-isopropylmalate [RHEA:32287]
  Cofactors: [4Fe-4S] cluster
  Function: Catalyzes the isomerization between 2-isopropylmalate and 3-isopropylmalate, via the formation of 2-isopropylmaleate.
  Evidence for the pathway: by sequence model
